Organism: Mus musculus

Receptors in cell-cell communication lists:
Adra2b (Alpha-2B adrenergic receptor): listed by Baccin 2020, Cain 2020, CellTalkDB, LIANA mouse consensus, OmniPath ligrecextra, Skelly 2018; membrane ligand; curators' verdict: not expressed; PMID 2169434
Drd2 (Dopamine receptor D2): listed by Baccin 2020, Cain 2020, CellTalkDB, LIANA mouse consensus, OmniPath ligrecextra, Skelly 2018; membrane ligand; curators' verdict: not expressed; PMID 10978845
Oprd1 (Delta-type opioid receptor): listed by Baccin 2020, Cain 2020, CellTalkDB, LIANA mouse consensus, OmniPath ligrecextra, Skelly 2018; membrane ligand; curators' verdict: not expressed; PMID 1671672
Adcy1 (Adenylate cyclase type 1): listed by Baccin 2020, Cain 2020, LIANA mouse consensus, OmniPath ligrecextra, Skelly 2018; inhibition; membrane ligand; curators' verdict: not expressed; PMID 2121366, 19703466, 8327893
Adora1 (Adenosine receptor A1): listed by Baccin 2020, Cain 2020, LIANA mouse consensus, OmniPath ligrecextra, Skelly 2018; membrane ligand; curators' verdict: incorrect; PMID 16713569, 11369591, 34497422, 29925945
Adra2a (Alpha-2A adrenergic receptor): listed by Baccin 2020, Cain 2020, LIANA mouse consensus, OmniPath ligrecextra, Skelly 2018; membrane ligand; curators' verdict: not expressed; PMID 7887906
Agtr2 (Type-2 angiotensin II receptor): listed by Baccin 2020, Cain 2020, LIANA mouse consensus, OmniPath ligrecextra, Skelly 2018; membrane ligand; curators' verdict: not expressed; PMID 11055978, 8663053
C5ar1 (C5a anaphylatoxin chemotactic receptor 1): listed by Cain 2020, CellTalkDB, LIANA mouse consensus, OmniPath ligrecextra, Skelly 2018; PMID 7962171, 25241761, 16189514
Cav1 (Caveolin-1): listed by Cain 2020, CellTalkDB, LIANA mouse consensus, OmniPath ligrecextra, Skelly 2018; PMID 8621645
Chrm1 (Muscarinic acetylcholine receptor M1): listed by Baccin 2020, Cain 2020, LIANA mouse consensus, OmniPath ligrecextra, Skelly 2018; membrane ligand; curators' verdict: not expressed; PMID 16189514, 8190105
Cnr1 (Cannabinoid receptor 1): listed by Cain 2020, CellTalkDB, LIANA mouse consensus, OmniPath ligrecextra, Skelly 2018; PMID 11168387, 35637350
Lhcgr (Lutropin-choriogonadotropic hormone receptor): listed by Cain 2020, CellTalkDB, LIANA mouse consensus, OmniPath ligrecextra, Skelly 2018; PMID 10493819
Lpar3 (Lysophosphatidic acid receptor 3): listed by Baccin 2020, Cain 2020, LIANA mouse consensus, OmniPath ligrecextra, Skelly 2018; membrane ligand; curators' verdict: incorrect; PMID 10727522
Mtnr1a (Melatonin receptor type 1A): listed by Baccin 2020, Cain 2020, LIANA mouse consensus, OmniPath ligrecextra, Skelly 2018; membrane ligand; curators' verdict: not expressed; PMID 10598579, 17215244, 17145710
Tshr (Thyrotropin receptor): listed by Baccin 2020, Cain 2020, LIANA mouse consensus, OmniPath ligrecextra, Skelly 2018; membrane ligand; curators' verdict: not expressed; PMID 8552586, 17891229
Adcy7 (Adenylate cyclase type 7): listed by Cain 2020, LIANA mouse consensus, OmniPath ligrecextra, Skelly 2018; inhibition; PMID 32196115
Adcy8 (Adenylate cyclase type 8): listed by Cain 2020, LIANA mouse consensus, OmniPath ligrecextra, Skelly 2018; inhibition; PMID 32196115
Adcy9 (Adenylate cyclase type 9): listed by Cain 2020, LIANA mouse consensus, OmniPath ligrecextra, Skelly 2018; inhibition; PMID 32196115
Cxcr3 (C-X-C chemokine receptor type 3): listed by Cain 2020, LIANA mouse consensus, OmniPath ligrecextra, Skelly 2018; PMID 32196115
Ednra (Endothelin-1 receptor): listed by Cain 2020, LIANA mouse consensus, OmniPath ligrecextra, Skelly 2018; PMID 7882989, 16189514
Ednrb (Endothelin receptor type B): listed by Cain 2020, LIANA mouse consensus, OmniPath ligrecextra, Skelly 2018; PMID 32196115
Egfr (Epidermal growth factor receptor): listed by Cain 2020, LIANA mouse consensus, OmniPath ligrecextra, Skelly 2018; PMID 11286993
F2r (Proteinase-activated receptor 1): listed by Cain 2020, LIANA mouse consensus, OmniPath ligrecextra, Skelly 2018; PMID 10644723, 8982657, 16189514
Fpr1 (N-formyl peptide receptor 1): listed by Cain 2020, LIANA mouse consensus, OmniPath ligrecextra, Skelly 2018; PMID 8663057, 16189514
Igf1r (Insulin-like growth factor 1 receptor): listed by Cain 2020, CellTalkDB, LIANA mouse consensus, Skelly 2018; PMID 23186281
Mtnr1b (Melatonin receptor type 1B): listed by Baccin 2020, Cain 2020, CellTalkDB, LIANA mouse consensus; membrane ligand; curators' verdict: not expressed; PMID 17215244
Oprm1 (Mu-type opioid receptor): listed by Cain 2020, LIANA mouse consensus, OmniPath ligrecextra, Skelly 2018; PMID 12068084
P2ry12 (P2Y purinoceptor 12): listed by Cain 2020, LIANA mouse consensus, OmniPath ligrecextra, Skelly 2018; PMID 8554519, 37155313
Ptpru (Receptor-type tyrosine-protein phosphatase U): listed by Cain 2020, LIANA mouse consensus, OmniPath ligrecextra, Skelly 2018; PMID 16298104
S1pr1 (Sphingosine 1-phosphate receptor 1): listed by Cain 2020, LIANA mouse consensus, OmniPath ligrecextra, Skelly 2018; PMID 32196115
S1pr3 (Sphingosine 1-phosphate receptor 3): listed by Cain 2020, LIANA mouse consensus, OmniPath ligrecextra, Skelly 2018; PMID 32196115
S1pr4 (Sphingosine 1-phosphate receptor 4): listed by Cain 2020, LIANA mouse consensus, OmniPath ligrecextra, Skelly 2018; PMID 32196115
S1pr5 (Sphingosine 1-phosphate receptor 5): listed by Cain 2020, LIANA mouse consensus, OmniPath ligrecextra, Skelly 2018; PMID 32196115
Tbxa2r (Thromboxane A2 receptor): listed by Cain 2020, LIANA mouse consensus, OmniPath ligrecextra, Skelly 2018; PMID 16212421
Unc5b (Netrin receptor UNC5B): listed by Cain 2020, LIANA mouse consensus, OmniPath ligrecextra, Skelly 2018; PMID 32196115
Ccr5 (C-C chemokine receptor type 5): listed by Cain 2020, LIANA mouse consensus, OmniPath ligrecextra; PMID 15251452
Cxcr1 (C-X-C chemokine receptor type 1): listed by Cain 2020, LIANA mouse consensus, OmniPath ligrecextra; PMID 8662698, 8903513, 16189514
Cxcr2 (C-X-C chemokine receptor type 2): listed by Cain 2020, LIANA mouse consensus, OmniPath ligrecextra; PMID 8662698, 8903513, 16189514
E9QNX9: listed by OmniPath ligrecextra; PMID 11120746
Q3SXF8: listed by OmniPath ligrecextra; PMID 17215244, 17145710

Ligand: Gnai2
Protein name: Guanine nucleotide-binding protein G(i) subunit alpha-2